Oxidative Phosphorylation in Escherichia coli O111:H- str. 11128
Subsystem of iECO111_1330, a genome-scale metabolic model of Escherichia coli O111:H- str. 11128. It holds 51 reactions and 86 genes.

- Gamma-butyrobetainyl-CoA + L-Carnitine <=> L-Carnitinyl-CoA + Gamma-butyrobetaine in the cytosol. Gamma-butyrobetainyl-CoA: carnitine CoA transferase (EC 2.8.3.21), encoded by caiB [ECO111_0039]. Rhea 28420, 28418; KEGG R10644; MetaNetX MNXR96894.
- L-Carnitinyl-CoA <=> D-carnitinyl-CoA in the cytosol. Carnitine-CoA racemase (EC 5.1.1), encoded by caiD [ECO111_0037]. Rhea 30541, 30542; MetaNetX MNXR96896.
- L-Carnitine + Crotonobetainyl-CoA <=> L-Carnitinyl-CoA + Crotonobetaine in the cytosol. Crotonobetainyl-CoA: carnitine CoA transferase (EC 2.8.3.21), encoded by caiB [ECO111_0039]. Rhea 28527, 28529; KEGG R10643; MetaNetX MNXR96899.
- L-Carnitinyl-CoA <=> Crotonobetainyl-CoA + H2O in the cytosol. Carnityl-CoA dehydratse (EC 4.2.1.149), encoded by caiD [ECO111_0037]. Rhea 28339, 28341; KEGG R10675; MetaNetX MNXR96900.
- ATP + CoA + Crotonobetaine => ADP + Crotonobetainyl-CoA + Phosphate in the cytosol. Crotonobetaine-CoA Ligase, encoded by caiC [ECO111_0038]. Rhea 30081, 30079; MetaNetX MNXR96937.
- ATP + CoA + L-Carnitine => ADP + L-Carnitinyl-CoA + Phosphate in the cytosol. Carnitine-CoA Ligase, encoded by caiC [ECO111_0038]. MetaNetX MNXR96895.
- ATP + CoA + D-Carnitine => ADP + D-carnitinyl-CoA + Phosphate in the cytosol. D-Carnitine-CoA Ligase, encoded by caiC [ECO111_0038]. Rhea 30544, 30543; MetaNetX MNXR96901.
- 2 H+ [cytosol] + 0.5 O2 [cytosol] + Ubiquinol-8 [cytosol] => H2O [cytosol] + 2 H+ [periplasm] + Ubiquinone-8 [cytosol]. Cytochrome oxidase bd (ubiquinol-8: 2 protons) (periplasm), encoded by appC [ECO111_1089] and appB [ECO111_1090]. MetaNetX MNXR97031.
- 4 H+ [cytosol] + 0.5 O2 [cytosol] + Ubiquinol-8 [cytosol] => H2O [cytosol] + 4 H+ [periplasm] + Ubiquinone-8 [cytosol]. Cytochrome oxidase bo3 (ubiquinol-8: 4 protons) (periplasm), encoded by cyoD [ECO111_0462] and cyoC [ECO111_0463] and cyoB [ECO111_0464] and cyoA [ECO111_0465]. MetaNetX MNXR97036.
- ADP [cytosol] + 4 H+ [periplasm] + Phosphate [cytosol] <=> ATP [cytosol] + H2O [cytosol] + 3 H+ [cytosol]. ATP synthase (four protons for one ATP) (periplasm) (EC 3.6.3.14), encoded by ((atpF [ECO111_4570] and atpE [ECO111_4571] and atpB [ECO111_4572]) and (atpC [ECO111_4565] and atpD [ECO111_4566] and atpG [ECO111_4567] and atpA [ECO111_4568] and atpH [ECO111_4569]) and atpI [ECO111_4573]) or ((atpF [ECO111_4570] and atpE [ECO111_4571] and atpB [ECO111_4572]) and (atpC [ECO111_4565] and atpD [ECO111_4566] and atpG [ECO111_4567] and atpA [ECO111_4568] and atpH [ECO111_4569])). MetaNetX MNXR96136.
- Formate [periplasm] + 2 H+ [cytosol] + Ubiquinone-8 [cytosol] => CO2 [periplasm] + H+ [periplasm] + Ubiquinol-8 [cytosol]. Formate dehydrogenase (quinone-8) (periplasm), encoded by (fdoI [ECO111_4715] and fdoH [ECO111_4716] and fdnG [ECO111_1864]) or (fdnG [ECO111_1864] and fdnH [ECO111_1865] and fdnI [ECO111_1866]). Rhea 29077, 29075; MetaNetX MNXR99478.
- Glycerol 3-phosphate + Ubiquinone-8 => Dihydroxyacetone phosphate + Ubiquinol-8 in the cytosol. Glycerol-3-phosphate dehydrogenase (ubiquinone-8), encoded by (glpA [ECO111_2993] and glpB [ECO111_2994] and glpC [ECO111_2995]) or glpD [ECO111_4234]. Rhea 28753, 28752; MetaNetX MNXR99880.
- D-Glucose [periplasm] + H2O [periplasm] + Ubiquinone-8 [cytosol] => D-Gluconate [periplasm] + H+ [periplasm] + Ubiquinol-8 [cytosol]. Glucose dehydrogenase (ubiquinone-8 as acceptor) (periplasm), encoded by gcd [ECO111_0125] or yliI [ECO111_0905]. MetaNetX MNXR100177.
- Hydrogen [cytosol] + 2 H+ [cytosol] + Ubiquinone-8 [cytosol] => 2 H+ [periplasm] + Ubiquinol-8 [cytosol]. Hydrogenase (ubiquinone-8: 2 protons) (periplasm), encoded by (hyaA [ECO111_1083] and hyaB [ECO111_1084] and hyaC [ECO111_1085]) or (hybC [ECO111_3824] and hybB [ECO111_3825] and hybA [ECO111_3826] and hybO [ECO111_3827]) or (hycG [ECO111_3439] and hycF [ECO111_3440] and hyfG [ECO111_3210] and hycD [ECO111_3442] and hycC [ECO111_3443] and hycB [ECO111_3444]). Rhea 29062, 29061; MetaNetX MNXR100753.
- L-Lactate + Ubiquinone-8 => Pyruvate + Ubiquinol-8 in the cytosol. L-Lactate dehydrogenase (ubiquinone) (EC 1.1.2.3), encoded by lldD [ECO111_4430] or (ykgE [ECO111_0340] and ykgF [ECO111_0341] and ykgG [ECO111_0342]). MetaNetX MNXR101273.
- H2O + Pyruvate + Ubiquinone-8 => Acetate + CO2 + Ubiquinol-8 in the cytosol. Pyruvate oxidase, encoded by poxB [ECO111_0940]. Rhea 29168, 29170; MetaNetX MNXR103067.
- D-Lactate + Ubiquinone-8 => Pyruvate + Ubiquinol-8 in the cytosol. D-lactate dehydrogenase, encoded by dld [ECO111_2851]. Rhea 29081, 29080; MetaNetX MNXR101039.
- H+ + NADH + Ubiquinone-8 => NAD+ + Ubiquinol-8 in the cytosol. NADH dehydrogenase (ubiquinone-8 ), encoded by ndh [ECO111_1386]. Rhea 29109, 29107; MetaNetX MNXR101872.
- H+ + NADPH + Ubiquinone-8 => NADP+ + Ubiquinol-8 in the cytosol. NADPH Quinone Reductase (Ubiquinone-8), encoded by mdaB [ECO111_3851]. Rhea 29114, 29112; MetaNetX MNXR101891.
- 4 H+ [cytosol] + NADH [cytosol] + Ubiquinone-8 [cytosol] => 3 H+ [periplasm] + NAD+ [cytosol] + Ubiquinol-8 [cytosol]. NADH dehydrogenase (ubiquinone-8 & 3 protons) (periplasm) (EC 1.6.5.3), encoded by nuoN [ECO111_3024] and nuoM [ECO111_3025] and nuoL [ECO111_3026] and nuoK [ECO111_3027] and nuoJ [ECO111_3028] and nuoI [ECO111_3029] and nuoH [ECO111_3030] and nuoG [ECO111_3031] and nuoF [ECO111_3032] and nuoE [ECO111_3033] and nuoC [ECO111_3034] and nuoB [ECO111_3035] and nuoA [ECO111_3036]. MetaNetX MNXR101864.
- NAD+ + NADPH => NADH + NADP+ in the cytosol. NAD transhydrogenase (EC 1.6.1.3, 1.6.1.2, 1.6.1.1), encoded by sthA [ECO111_4787] or (pntB [ECO111_2071] and pntA [ECO111_2072]). Rhea 11692, 11695; KEGG R00112; MetaNetX MNXR101898.
- 2 H+ [cytosol] + Nitrate [cytosol] + Ubiquinol-8 [cytosol] => H2O [cytosol] + 2 H+ [periplasm] + Nitrite [cytosol] + Ubiquinone-8 [cytosol]. Nitrate reductase (Ubiquinol-8) (periplasm), encoded by narG [ECO111_1555] and narH [ECO111_1556] and narJ [ECO111_1557] and narI [ECO111_1558]. Rhea 29149, 29148; MetaNetX MNXR101986.
- 5 H+ + 3 NADH + Nitrite => 2 H2O + 3 NAD+ + Ammonium in the cytosol. Nitrite Reductase (NADH) (EC 1.7.1.4, 1.7.1.15), encoded by nirB [ECO111_4175] and nirD [ECO111_4176]. Rhea 24629, 24628; KEGG R00787; MetaNetX MNXR102062.
- ATP + Diphosphate <=> ADP + Inorganic triphosphate in the cytosol. Polyphosphate kinase, encoded by ppk [ECO111_3225].
- ATP + Phosphate <=> ADP + Diphosphate in the cytosol. Polyphosphate kinase, encoded by ppk [ECO111_3225].
- 2 O2 + Ubiquinol-8 => 2 H+ + 2 Superoxide anion + Ubiquinone-8 in the cytosol. Quinol monooxygenase (Ubiquinol-8), encoded by ygiN [ECO111_3852]. Rhea 29176, 29178; MetaNetX MNXR103392.
- 2 H+ [periplasm] + NADH [cytosol] + NADP+ [cytosol] => 2 H+ [cytosol] + NAD+ [cytosol] + NADPH [cytosol]. NAD(P) transhydrogenase (periplasm) (EC 1.6.1.1), encoded by pntB [ECO111_2071] and pntA [ECO111_2072]. MetaNetX MNXR104805.
- Ubiquinone-8 + Succinate => Fumarate + Ubiquinol-8 in the cytosol. Succinate dehydrogenase (irreversible), encoded by sdhC [ECO111_0738] and sdhD [ECO111_0739] and sdhA [ECO111_0740] and sdhB [ECO111_0741]. Rhea 29190, 29189; MetaNetX MNXR99641.
- H+ + NADPH + Oxidized thioredoxin => NADP+ + Reduced thioredoxin in the cytosol. Thioredoxin reductase (NADPH) (EC 1.8.1.9, 1.6.4.5), encoded by (trxA [ECO111_4606] and trxB [ECO111_0956]) or (trxB [ECO111_0956] and trxC [ECO111_3308]). KEGG R02016; MetaNetX MNXR104766.
- 2 H+ [cytosol] + Menaquinol 8 [cytosol] + 0.5 O2 [cytosol] => H2O [cytosol] + 2 H+ [periplasm] + Menaquinone 8 [cytosol]. Cytochrome oxidase bd (menaquinol-8: 2 protons) (periplasm), encoded by appC [ECO111_1089] and appB [ECO111_1090]. MetaNetX MNXR97032.
- Formate [periplasm] + 2 H+ [cytosol] + Menaquinone 8 [cytosol] => CO2 [periplasm] + H+ [periplasm] + Menaquinol 8 [cytosol]. Formate Dehydrogenase (menaquinone-8) (periplasm), encoded by (fdnG [ECO111_1864] and fdnH [ECO111_1865] and fdnI [ECO111_1866]) or (fdoI [ECO111_4715] and fdoH [ECO111_4716] and fdnG [ECO111_1864]). MetaNetX MNXR99480.
- Dimethyl sulfoxide + Menaquinol 8 => Dimethyl sulfide + H2O + Menaquinone 8 in the cytosol. Dimethyl sulfoxide reductase (Menaquinol 8), encoded by dmsA [ECO111_0962] and dmsB [ECO111_0963] and dmsC [ECO111_0964]. Rhea 29206, 29203; MetaNetX MNXR97529.
- Glycerol 3-phosphate + Menaquinone 8 => Dihydroxyacetone phosphate + Menaquinol 8 in the cytosol. Glycerol-3-phosphate dehydrogenase (menaquinone-8), encoded by glpA [ECO111_2993] and glpB [ECO111_2994] and glpC [ECO111_2995]. Rhea 29223, 29226; MetaNetX MNXR99881.
- 2 H+ [cytosol] + Menaquinol 8 [cytosol] + Nitrate [cytosol] => H2O [cytosol] + 2 H+ [periplasm] + Menaquinone 8 [cytosol] + Nitrite [cytosol]. Nitrate reductase (Menaquinol-8) (periplasm), encoded by narG [ECO111_1555] and narH [ECO111_1556] and narJ [ECO111_1557] and narI [ECO111_1558]. Rhea 29141, 29142; MetaNetX MNXR101988.
- Hydrogen [cytosol] + 2 H+ [cytosol] + Menaquinone 8 [cytosol] => 2 H+ [periplasm] + Menaquinol 8 [cytosol]. Hydrogenase (menaquinone8: 2 protons) (periplasm), encoded by (hyaA [ECO111_1083] and hyaB [ECO111_1084] and hyaC [ECO111_1085]) or (hybC [ECO111_3824] and hybB [ECO111_3825] and hybA [ECO111_3826] and hybO [ECO111_3827]). Rhea 29052, 29051; MetaNetX MNXR100754.
- Menaquinol 8 + 2 O2 => 2 H+ + Menaquinone 8 + 2 Superoxide anion in the cytosol. Quinol monooxygenase (menaquinol 8), encoded by ygiN [ECO111_3852]. Rhea 29186, 29184; MetaNetX MNXR103393.
- L-Lactate + Menaquinone 8 => Menaquinol 8 + Pyruvate in the cytosol. L-Lactate dehydrogenase (menaquinone) (EC 1.1.2.3), encoded by lldD [ECO111_4430] or (ykgE [ECO111_0340] and ykgF [ECO111_0341] and ykgG [ECO111_0342]). MetaNetX MNXR101275.
- H+ + Menaquinol 8 + Trimethylamine N-oxide => H2O + Menaquinone 8 + Trimethylamine in the cytosol. Trimethylamine N-oxide reductase (menaquinol 8), encoded by dmsA [ECO111_0962] and dmsB [ECO111_0963] and dmsC [ECO111_0964]. Rhea 29281, 29282; MetaNetX MNXR104878.
- H+ + Menaquinone 8 + NADPH => Menaquinol 8 + NADP+ in the cytosol. NADPH Quinone Reductase (Menaquinone-8), encoded by mdaB [ECO111_3851]. Rhea 29116, 29115; MetaNetX MNXR101892.
- H+ [periplasm] + Menaquinol 8 [cytosol] + Trimethylamine N-oxide [periplasm] => H2O [periplasm] + Menaquinone 8 [cytosol] + Trimethylamine [periplasm]. Trimethylamine N-oxide reductase (menaquinol 8) (periplasm), encoded by torC [ECO111_1107] and torA [ECO111_1108]. MetaNetX MNXR104879.
- H+ + Menaquinone 8 + NADH => Menaquinol 8 + NAD+ in the cytosol. NADH dehydrogenase (menaquinone-8 & 0 protons), encoded by ndh [ECO111_1386]. Rhea 29243, 29246; MetaNetX MNXR101863.
- Dimethyl sulfoxide [periplasm] + Menaquinol 8 [cytosol] => Dimethyl sulfide [periplasm] + H2O [periplasm] + Menaquinone 8 [cytosol]. Dimethyl sulfoxide reductase (Menaquinol 8) (periplasm), no gene assigned. MetaNetX MNXR97530.
- 4 H+ [cytosol] + Menaquinone 8 [cytosol] + NADH [cytosol] => 3 H+ [periplasm] + Menaquinol 8 [cytosol] + NAD+ [cytosol]. NADH dehydrogenase (menaquinone-8 & 3 protons) (periplasm) (EC 1.6.5.3), encoded by nuoN [ECO111_3024] and nuoM [ECO111_3025] and nuoL [ECO111_3026] and nuoK [ECO111_3027] and nuoJ [ECO111_3028] and nuoI [ECO111_3029] and nuoH [ECO111_3030] and nuoG [ECO111_3031] and nuoF [ECO111_3032] and nuoE [ECO111_3033] and nuoC [ECO111_3034] and nuoB [ECO111_3035] and nuoA [ECO111_3036]. MetaNetX MNXR101865.
- 2-Demethylmenaquinol 8 + Dimethyl sulfoxide => 2-Demethylmenaquinone 8 + Dimethyl sulfide + H2O in the cytosol. Dimethyl sulfoxide reductase (Demethylmenaquinol 8), encoded by dmsA [ECO111_0962] and dmsB [ECO111_0963] and dmsC [ECO111_0964]. Rhea 30589, 30587; MetaNetX MNXR97531.
- 2-Demethylmenaquinone 8 + Glycerol 3-phosphate => 2-Demethylmenaquinol 8 + Dihydroxyacetone phosphate in the cytosol. Glycerol-3-phosphate dehydrogenase (demethylmenaquinone-8) (EC 1.1.99.5), encoded by glpA [ECO111_2993] and glpB [ECO111_2994] and glpC [ECO111_2995]. MetaNetX MNXR99882.
- 2-Demethylmenaquinol 8 + H+ + Trimethylamine N-oxide => 2-Demethylmenaquinone 8 + H2O + Trimethylamine in the cytosol. Trimethylamine N-oxide reductase (demethylmenaquinol 8), encoded by dmsA [ECO111_0962] and dmsB [ECO111_0963] and dmsC [ECO111_0964]. Rhea 30583, 30586; MetaNetX MNXR104880.
- 2-Demethylmenaquinone 8 [cytosol] + Hydrogen [cytosol] + 2 H+ [cytosol] => 2-Demethylmenaquinol 8 [cytosol] + 2 H+ [periplasm]. Hydrogenase (Demethylmenaquinone-8: 2 protons) (periplasm) (EC 1.18.99.1), encoded by (hyaA [ECO111_1083] and hyaB [ECO111_1084] and hyaC [ECO111_1085]) or (hybC [ECO111_3824] and hybB [ECO111_3825] and hybA [ECO111_3826] and hybO [ECO111_3827]). MetaNetX MNXR100755.
- 2-Demethylmenaquinol 8 [cytosol] + H+ [periplasm] + Trimethylamine N-oxide [periplasm] => 2-Demethylmenaquinone 8 [cytosol] + H2O [periplasm] + Trimethylamine [periplasm]. Trimethylamine N-oxide reductase (demethylmenaquinol 8) (periplasm), encoded by torC [ECO111_1107] and torA [ECO111_1108]. MetaNetX MNXR104881.
- 2-Demethylmenaquinone 8 [cytosol] + 4 H+ [cytosol] + NADH [cytosol] => 2-Demethylmenaquinol 8 [cytosol] + 3 H+ [periplasm] + NAD+ [cytosol]. NADH dehydrogenase (demethylmenaquinone-8 & 3 protons) (periplasm) (EC 1.6.5.3), encoded by nuoN [ECO111_3024] and nuoM [ECO111_3025] and nuoL [ECO111_3026] and nuoK [ECO111_3027] and nuoJ [ECO111_3028] and nuoI [ECO111_3029] and nuoH [ECO111_3030] and nuoG [ECO111_3031] and nuoF [ECO111_3032] and nuoE [ECO111_3033] and nuoC [ECO111_3034] and nuoB [ECO111_3035] and nuoA [ECO111_3036]. MetaNetX MNXR101866.
- 2-Demethylmenaquinone 8 + H+ + NADH => 2-Demethylmenaquinol 8 + NAD+ in the cytosol. NADH dehydrogenase (demethylmenaquinone-8 & 0 protons), encoded by ndh [ECO111_1386]. Rhea 30509, 30510; MetaNetX MNXR101876.
- 2-Demethylmenaquinone 8 + H+ + NADPH => 2-Demethylmenaquinol 8 + NADP+ in the cytosol. NADPH Quinone Reductase (2-Demethylmenaquinone-8), encoded by mdaB [ECO111_3851]. Rhea 30511, 30513; MetaNetX MNXR101893.

Genes: caiB, caiC, caiD, appC, appB, cyoD, cyoC, cyoB, cyoA, atpF, atpE, atpB, atpC, atpD, atpG, atpA, atpH, atpI, dmsA, dmsB, dmsC, fdoI, fdoH, fdnG, fdnH, fdnI, glpA, glpB, glpC, glpD, gcd, yliI, hyaA, hyaB, hyaC, hybC, hybB, hybA, hybO, hycG, hycF, hyfG, hycD, hycC, hycB, lldD, ykgE, ykgF, ykgG, dld, nuoN, nuoM, nuoL, nuoK, nuoJ, nuoI, nuoH, nuoG, nuoF, nuoE, nuoC, nuoB, nuoA, ndh, mdaB, sthA, pntB, pntA, narG, narH, narJ, narI, nirB, nirD, poxB, ppk, ygiN, sdhC, sdhD, sdhA, sdhB, torC, torA, trxA, trxB, trxC